Olfr368 (MGI:MGI:3030202)
GO-CAM causal activity model. Organism: Mus musculus.

Annotated activities:
- Or5c1 acts causally upstream of or within G protein-coupled receptor signaling pathway [sequence alignment: PMID 14611657]
- Or5c1 acts causally upstream of or within sensory perception of smell [sequence alignment: PMID 14611657]
- Or5c1 has olfactory receptor activity [sequence alignment: PMID 14611657]
Other statements:
- Or5c1 (located in membrane) [sequence alignment: PMID 14611657]